MNXR159094: Lithocholic acid 3-sulfate ABC bile acid transporter

Reaction: lithocholate 3-sulfate [side 1] + H(+) [side 2] + ADP [side 2] + phosphate [side 2] = lithocholate 3-sulfate [side 2] + ATP [side 2] + H2O [side 2]
Mass and charge balanced. Transport between compartments.
Compounds:
- lithocholate 3-sulfate (MNXM1093269; chebi:133940), C24H38O6S, charge -2, SMILES C[C@H](CCC(=O)[O-])[C@H]1CC[C@H]2[C@@H]3CC[C@@H]4C[C@H](OS(=O)(=O)[O-])CC[C@]4(C)[C@H]3CC[C@]12C
- H(+) (MNXM1; mnx:PROTON), H, charge 1, SMILES [H+]
- ADP (MNXM40333; chebi:456216), C10H12N5O10P2, charge -3, SMILES NC1=NC=NC2=C1N=CN2[C@@H]1O[C@H](COP(=O)([O-])OP(=O)([O-])[O-])[C@@H](O)[C@H]1O
- phosphate (MNXM9; chebi:43474), HO4P, charge -2, SMILES [H]OP(=O)([O-])[O-]
- ATP (MNXM3; chebi:30616), C10H12N5O13P3, charge -4, SMILES NC1=NC=NC2=C1N=CN2[C@@H]1O[C@H](COP(=O)([O-])OP(=O)([O-])OP(=O)([O-])[O-])[C@@H](O)[C@H]1O
- H2O (WATER; mnx:WATER), H2O, charge 0, SMILES [H]O[H]

The same reaction in each source database:
- BiGG LCA3Sabc (Lithocholic acid 3-sulfate ABC bile acid transporter): ADP C10H12N5O10P2 [cytosol] + H+ [cytosol] + Phosphate [cytosol] + Lithocholic acid 3-sulfate [extracellular] = ATP C10H12N5O13P3 [cytosol] + H2O H2O [cytosol] + Lithocholic acid 3-sulfate [cytosol]
